ADGRG4 (Homo sapiens): relations recorded in Comparative Toxicogenomics Database

ADGRG4 is affected by Arsenic [PMID 25304211]; aflatoxin B1 [PMID 30157460]; atrazine [PMID 22378314]; benzo[a]pyrene [PMID 27901495, 30157460]; paracetamol [PMID 26690555]; quercetin [PMID 19207037].